A compound

Properties
* Formula: C14H26N2O10
* Exact mass: 382.1587
* Mol weight: 382.3636

Reactions
* Chitobiose + H2O <=> this compound + Acetate (R12671, EC 3.5.1.136)

This compound is beta-D-Glucosaminyl-(1->4)-N-acetyl-D-glucosamine.
KEGG compound C22320
